# SP7 protein (gene SP7, UniProt A7MB06, BMDBP02361)

Organism: Bos taurus
Type: enzyme
General function: Involved in DNA binding

## Associated metabolites
Zinc